Reaction catalysed:
- Mg-protoporphyrin IX 13-monomethyl ester + 3 NADPH + 3 O2 + 2 H(+) = 3,8-divinyl protochlorophyllide a + 3 NADP(+) + 5 H2O
Rhea reactions: Mg-protoporphyrin IX 13-monomethyl ester + 3 NADPH + 3 O2 + 2 H(+) = 3,8-divinyl protochlorophyllide a + 3 NADP(+) + 5 H2O (RHEA:33235)
Cofactors recorded on its proteins: Fe cation (45)
Pathways recorded on its proteins:
- Porphyrin-containing compound metabolism; chlorophyll biosynthesis (light-independent) (31)
- Porphyrin-containing compound metabolism; chlorophyll biosynthesis (8)
- Porphyrin-containing compound metabolism; bacteriochlorophyll biosynthesis (light-independent) (6)

Swiss-Prot proteins (45 in 40 organisms):
- Arabidopsis thaliana (Mouse-ear cress): CRD1 (Q9M591)
- Bradyrhizobium sp. (strain BTAi1 / ATCC BAA-1182): acsF (A5EQ73)
- Bradyrhizobium sp. (strain ORS 278): acsF (A4YNQ1)
- Chlamydomonas reinhardtii (Chlamydomonas smithii): CRD1 (Q9LD46), CTH1 (Q9AR22)
- Cyanidioschyzon merolae (strain NIES-3377 / 10D) (Unicellular red alga): acsF (Q85FX6)
- Cyanidium caldarium (Red alga): acsF (Q9TLR8)
- Euphorbia esula (Leafy spurge): CRD1 (Q945B7)
- Gloeobacter violaceus (strain ATCC 29082 / PCC 7421): acsF (Q7NFA1)
- Gossypium hirsutum (Upland cotton) (Gossypium mexicanum): CRD1 (Q6SJV8)
- Gracilaria tenuistipitata var. liui (Red alga): acsF (Q6B8U1)
- Hordeum vulgare (Barley): CRD1 (Q5EFU4)
- Nostoc sp. (strain PCC 7120 / SAG 25.82 / UTEX 2576): acsF1 (Q8YX57), acsF2 (Q8YVU4), acsF3 (Q8YRZ2)
- Parasynechococcus marenigrum (strain WH8102): acsF (Q7U6Y8)
- Porphyra purpurea (Red seaweed) (Ulva purpurea): acsF (P51277)
- Prochlorococcus marinus (strain AS9601): acsF (A2BR98)
- Prochlorococcus marinus (strain MIT 9211): acsF (A9BAI8)
- Prochlorococcus marinus (strain MIT 9215): acsF (A8G4Z1)
- Prochlorococcus marinus (strain MIT 9301): acsF (A3PD22)
- Prochlorococcus marinus (strain MIT 9303): acsF (A2CDU0)
- Prochlorococcus marinus (strain MIT 9312): acsF (Q31AS9)
- Prochlorococcus marinus (strain MIT 9313): acsF (Q7V3Y9)
- Prochlorococcus marinus (strain MIT 9515): acsF (A2BWG6)
- Prochlorococcus marinus (strain SARG / CCMP1375 / SS120): acsF (Q7VBV0)
- Prochlorococcus marinus subsp. pastoris (strain CCMP1986 / NIES-2087 / MED4): acsF (Q7V1M1)
- Pyropia yezoensis (Susabi-nori) (Porphyra yezoensis): acsF (Q1XDK9)
- Rhodopseudomonas palustris (strain ATCC BAA-98 / CGA009): acsF (Q6N9J7)
- Rhodopseudomonas palustris (strain BisB5): acsF (Q132P2)
- Rhodopseudomonas palustris (strain HaA2): acsF (Q2ISZ6)
- Rhodopseudomonas palustris (strain TIE-1): acsF (B3Q7D4)
- Rubrivivax gelatinosus (Rhodocyclus gelatinosus) (Rhodopseudomonas gelatinosa): acsF (P0DJN9)
- Rubrivivax gelatinosus (strain NBRC 100245 / IL144): acsF (I0HUK7)
- Synechococcus elongatus (strain ATCC 33912 / PCC 7942 / FACHB-805) (Anacystis nidulans R2): acsF (Q31LY2)
- Synechococcus sp. (strain ATCC 27144 / PCC 6301 / SAUG 1402/1) (Anacystis nidulans): acsF (Q5MZZ2)
- Synechococcus sp. (strain CC9311): acsF (Q0IAL0)
- Synechococcus sp. (strain CC9605): acsF (Q3AK18)
- Synechococcus sp. (strain RCC307): acsF (A5GU20)
- Synechococcus sp. (strain WH7803): acsF (A5GKR3)
- Synechocystis sp. (strain ATCC 27184 / PCC 6803 / Kazusa): acsF1 (P72584), acsF2 (P74134)
- Thermosynechococcus vestitus (strain NIES-2133 / IAM M-273 / BP-1): acsF1 (Q8DJ05), acsF2 (Q8DI68)
- Trichodesmium erythraeum (strain IMS101): acsF (Q118B4)

This is EC 1.14.13.81, magnesium-protoporphyrin IX monomethyl ester (oxidative) cyclase.
Other names: Mg-protoporphyrin IX monomethyl ester oxidative cyclase
Class: Oxidoreductases (EC 1.-.-.-) > Acting on paired donors, with incorporation or reduction of molecular oxygen. The oxygen incorporated need not be derived from O2 (EC 1.14.-.-) > With NADH or NADPH as one donor, and incorporation of one atom of oxygen (EC 1.14.13.-)
Comments:
- The enzyme participates in the biosynthesis of chlorophyllide a in aerobic organisms.
- The same transformation is achieved in anaerobic organisms by EC 1.21.98.3.
- Some facultative phototrophic bacteria, such as Rubrivivax gelatinosus, possess both enzymes.
